MNXR130874: lactoylglutathione lyase

Reaction: p-Hydroxy-S-mandelylglutathione (MNXM168768) = compound 0064677 (MNXM168769) + glutathione (MNXM490899)
Not balanced or not checked.
Compounds:
- p-Hydroxy-S-mandelylglutathione (MNXM168768; sabiorkM:27120)
- compound 0064677 (MNXM168769; envipathM:650babc9-9d68-4b73-9332-11972ca26f7b/compound/e8565ab4-7406-4ded-a759-88d78679ae44), C8H6O3, charge 0, SMILES O=CC(=O)C1=CC=C(O)C=C1
- glutathione (MNXM490899; chebi:57925), C10H16N3O6S, charge -1, SMILES [NH3+][C@@H](CCC(=O)N[C@@H](CS)C(=O)NCC(=O)[O-])C(=O)[O-]
EC numbers: 4.4.1.5 (lactoylglutathione lyase)

The same reaction in each source database:
- SABIO-RK 11874: Reduced glutathione + p-Hydroxyphenylglyoxal = p-Hydroxy-S-mandelylglutathione
